Transcription factor: ESRRA (estrogen related receptor alpha)
Species: Homo sapiens
Database: CollecTRI
Content: signed transcription factor to target gene interactions collected from curated and text-mined resources

Activated targets (42):
- ACADM (acyl-CoA dehydrogenase medium chain): ExTRI, NTNU curated; PMID 12181319, 16061943, 9271417
- AHR (aryl hydrocarbon receptor): TRRUST (sign from the factor's usual mode); PMID 10620335
- APOA4 (apolipoprotein A4): ExTRI, NTNU curated; PMID 15466464, 20889132
- BGLAP (bone gamma-carboxyglutamate protein): ExTRI, NTNU curated; PMID 20417614, 23788330
- CIDEA (cell death inducing DFFA like effector a): GEREDB; PMID 18794372
- CYC1 (cytochrome c1): ExTRI, NTNU curated; PMID 16267049
- CYCS (cytochrome c, somatic): ExTRI, NTNU curated; PMID 20561910
- CYP19A1 (cytochrome P450 family 19 subfamily A member 1): DoRothEA-A, ExTRI, HTRI, NTNU curated, SIGNOR, TRRUST; PMID 10493499, 11850205, 11973645, 15955695, 19800002, 20351196, 23340254, 9865725
- DAP3 (death associated protein 3): ExTRI, NTNU curated, TRRUST (sign from the factor's usual mode); PMID 19536094
- ESR1 (estrogen receptor 1): GEREDB; PMID 12438245
- ESRRA (estrogen related receptor alpha): ExTRI, HTRI, NTNU curated (sign from the factor's usual mode); PMID 14978033, 17157980
- GCK (glucokinase): ExTRI, NTNU curated; PMID 20215575
- IBSP (integrin binding sialoprotein): GEREDB (sign from the factor's usual mode); PMID 20417614
- KLK3 (kallikrein related peptidase 3): ExTRI, NTNU curated; PMID 18697814
- LDHB (lactate dehydrogenase B): ExTRI, NTNU curated (sign from the factor's usual mode); PMID 23516535
- LTF (lactotransferrin): ExTRI, NTNU curated; PMID 10779508, 9286700
- MAOB (monoamine oxidase B): ExTRI, NTNU curated; PMID 16484337
- MFN2 (mitofusin 2): ExTRI, NTNU curated; PMID 18974884, 19448711
- NOS3 (nitric oxide synthase 3): ExTRI, NTNU curated; PMID 14610283
- NR0B1 (nuclear receptor subfamily 0 group B member 1): ExTRI, NTNU curated; PMID 16314306
- NR0B2 (nuclear receptor subfamily 0 group B member 2): ExTRI, NTNU curated; PMID 14627819
- NR1D1 (nuclear receptor subfamily 1 group D member 1): ExTRI, NTNU curated (sign from the factor's usual mode); PMID 12377782
- NRIP1 (nuclear receptor interacting protein 1): ExTRI, NTNU curated, TRRUST; PMID 16923809
- PDK4 (pyruvate dehydrogenase kinase 4): ExTRI, GEREDB, NTNU curated; PMID 16314495, 16623704, 17079227, 17202796, 19451226, 19703515, 21625432
- PNRC1 (proline rich nuclear receptor coactivator 1): TRRUST (sign from the factor's usual mode); PMID 10894149
- PPARA (peroxisome proliferator activated receptor alpha): ExTRI, NTNU curated; PMID 15456881
- PPARGC1A (PPARG coactivator 1 alpha): ExTRI, NTNU curated; PMID 16213225, 21625432, 23668787
- RNF208 (ring finger protein 208): SIGNOR; PMID 31862882
- RUNX2 (RUNX family transcription factor 2): NTNU curated; PMID 23403054
- SCT (secretin): ExTRI, NTNU curated; PMID 22761926
- SFTPA1 (surfactant protein A1): NTNU curated; PMID 19264843
- SFTPA2 (surfactant protein A2): GEREDB; PMID 16916954
- SIRT3 (sirtuin 3): GEREDB (sign from the factor's usual mode); PMID 20661474
- SOX9 (SRY-box transcription factor 9): GEREDB (sign from the factor's usual mode); PMID 17170100
- SP1 (Sp1 transcription factor): ExTRI, NTNU curated; PMID 15670765
- SPP1 (secreted phosphoprotein 1): ExTRI, GEREDB, GOA, NTNU curated; PMID 10428965, 18234909, 19462000, 23680656
- SULT2A1 (sulfotransferase family 2A member 1): ExTRI, GEREDB, NTNU curated; PMID 15878968, 21513704, 24038886
- TFF1 (trefoil factor 1): ExTRI, HTRI, NTNU curated; PMID 16024613, 19462000
- THRA (thyroid hormone receptor alpha): ExTRI, GEREDB, NTNU curated; PMID 9824153
- UCP1 (uncoupling protein 1): GEREDB; PMID 20101261
- VEGFA (vascular endothelial growth factor A): ExTRI, NTNU curated; PMID 18288196, 19429439
- WNT11 (Wnt family member 11): GEREDB; PMID 20870744

Repressed targets (7):
- GK (glycerol kinase): ExTRI, NTNU curated; PMID 16267049
- NR2F1 (nuclear receptor subfamily 2 group F member 1): SIGNOR, TRRUST; PMID 15955695
- NR2F6 (nuclear receptor subfamily 2 group F member 6): SIGNOR, TRRUST; PMID 15955695
- PCK1 (phosphoenolpyruvate carboxykinase 1): ExTRI, NTNU curated; PMID 16267049
- PCK2 (phosphoenolpyruvate carboxykinase 2, mitochondrial): NTNU curated; PMID 16267049
- SNAI1 (snail family transcriptional repressor 1): SIGNOR, TRRUST; PMID 15955695
- SNAI2 (snail family transcriptional repressor 2): SIGNOR, TRRUST; PMID 15955695
